MNXR114890: mannitol dehydrogenase

Reaction: NADH + aldehydo-D-mannose + H(+) = D-mannitol + NAD(+)
Mass and charge balanced.
EC numbers: 1.1.1.255 (mannitol dehydrogenase)

The same reaction in each source database:
- MetaCyc 1.1.1.255-RXN: NAD+ + D-mannitol <=> aldehydo-D-mannose + H+ + NADH
- ModelSEED rxn16872 (mannitol dehydrogenase; 1.1.1.255-RXN.c; MTD; NAD-dependent mannitol dehydrogenase; mannitol:NAD+ 1-oxidoreductase): NAD + D-Mannitol = NADH + H+ + MANNOSE
